Possible Homo sapiens genes, matched automatically to the figure's text: WNT1, WNT2, WNT2B, WNT3, WNT3A, WNT4, WNT6, WNT7A, WNT7B, WNT8A, WNT8B, WNT9A, WNT9B, WNT10A, WNT10B, WNT11, WNT16, WNT5A, WNT5B, FZD1, FZD10, FZD2, FZD3, FZD4, FZD5, FZD6, FZD7, FZD8, FZD9, CSNK1A1, KRT1, CSNK1A1L, GSK3B, CTNNB1, GSK3A, APC, PROC, HNF4A, LRP6, LRP5

Caption: A schematic representation of the Wnt pathway in off (A) and on (B) conformations and the non-canonical Wnt pathway (C). (A) In the absence of Wnt ligand, the destruction complex forms in the cytoplasm bringing together APC and Axin, and presenting β-catenin for phosphorylation by CK1 and GSK3. Phosphorylated β-catenin is ubiquitylated and degraded by the proteasome, and does not enter the nucleus where gene expression is repressed by TCF in complex with the repressor Groucho/TLE; (B) Upon Wnt ligand binding, the activation complex forms at the membrane where the kinase activity of CK1 and GSK3 is redirected toward LRP5/6 in complex with Axin and Dsh. β-catenin is no longer phosphorylated, enters the nucleus, and takes part in transcription along with TCF; (C) The non-canonical Wnt pathway uses a variety of transmembrane proteins like Ror to affect cellular polarity both within the plane of the tissue (PCP) or even within the cell (apico-basal polarity). Figure was adapted from Schlesinger et al. [].
Paper: Ptk7 and Mcc, Unfancied Components in Non-Canonical Wnt Signaling and Cancer. Norris Ray Dunn, et al. Cancers (Basel). 2016 Jul;8(7):68. PMC4963810, F1a
Pathway figure: Ptk7 and Mcc, Unfancied Components in Non-Canonical Wnt Signaling and Cancer
